Pathway figure: Role of treatment-modifying MTHFR677C>T and 1298A > C polymorphisms in metformin-treated Puerto Rican patients with type-2 diabetes mellitus and peripheral neuropathy
Paper: Role of treatment-modifying MTHFR677C>T and 1298A > C polymorphisms in metformin-treated Puerto Rican patients with type-2 diabetes mellitus and peripheral neuropathy. Francisco J. Jiménez-Ramírez, et al. Drug Metab Pers Ther. ;32(1):23-32. PMC5436794, F1
Text mining of the figure suggests these Homo sapiens genes: NOS3, NOS1, NOS2, MTHFR

Caption: Representation of candidate markers involved in a biochemical pathway related to folate metabolism, including endothelial nitric oxide synthase (NOS), serum nitrate/nitric oxide (NO), folate, and plasma total homocysteine to illustrate the proposed mechanisms of metformin-induced neuropathy.Available vitamin B12 and folate are depleted causing a cascade of reactions that affect nerve structure (i.e. myelin) and function (i.e. blood flow: oxygen and nutrients). Active folate is reduced by metformin, resulting in less NO and, therefore, reduced blood flow to nerve. In addition, lowering folate also contributes to elevation of plasma homocysteine. Reduced B12 diminishes methylation, which inhibits homocysteine metabolism and provokes vascular endothelial damage. Moreover, reduction of folate and B12 reduces DNA/RNA synthesis, which inhibits myelin synthesis. Inability to maintain intact neuron myelin sheath reduces nerve neurotransmission and leads to neuropathy.
